Ptpmt1 (MGI:MGI:1913711)
GO-CAM causal activity model. Organism: Mus musculus.

Annotated activities:
- Ptpmt1 acts causally upstream of or within phosphatidylinositol metabolic process [curator inference: PMID 15247229]
- Ptpmt1 has phosphatidylinositol-5-phosphate phosphatase activity [direct assay: PMID 15247229]
Other statements:
- Ptpmt1 (located in mitochondrial inner membrane) [sequence similarity: PMID 18385140]
- Ptpmt1 (located in mitochondrion) [high throughput direct assay: PMID 18614015]